Caption: Starch and sucrose pathway analysis. The metabolic pathway was based on the KEGG database. The heatmap represents the gene expression levels in WA, GA, and CK
Paper: Transcriptome and metabolite conjoint analysis reveals the seed dormancy release process of perilla. He Wen, et al. Sci Rep. 2025;15(NA). PMC11882839, F5
Pathway figure: Starch and sucrose pathway analysis
